MNXR110820: 1,2-dibromoethane,NADPH:oxygen oxidoreductase (RH-hydroxylating or -epoxidizing)

Reaction: NADP(+) (MNXM5) + 2-Bromoacetaldehyde (MNXM6694) + bromide (MNXM740736) + H2O (WATER) = 1,2-dibromoethane (MNXM6026) + O2 (MNXM735438) + NADPH (MNXM738702)
Mass and charge balanced.
EC numbers: 1.14.14.-; 1.14.14.1 (unspecific monooxygenase)

The same reaction in each source database:
- KEGG R07112 (1,2-dibromoethane,NADPH:oxygen oxidoreductase (RH-hydroxylating or -epoxidizing)): 1,2-Dibromoethane + NADPH + Oxygen + H+ <=> 2-Bromoacetaldehyde + NADP+ + H2O + Hydrobromic acid
- ModelSEED rxn04915 (1,2-dibromoethane,NADPH:oxygen oxidoreductase (RH-hydroxylating or -epoxidizing); -epoxidizing); 1,2-Dibromoethane,NADPH:oxygen oxidoreductase (RH-hydroxylating or; R07112): NADPH + O2 + 1,2-Dibromoethane = H2O + NADP + HBr + 2-Bromoacetaldehyde
- ModelSEED rxn32396 (1,2-Dibromoethane,NADPH:oxygen oxidoreductase (RH-hydroxylating or; -epoxidizing); 1,2-dibromoethane,NADPH:oxygen oxidoreductase (RH-hydroxylating or -epoxidizing); rxn931_r): NADPH + O2 + 1,2-Dibromoethane = H2O + NADP + HBr + 2-Bromoacetaldehyde
- ModelSEED rxn32397 (1,2-Dibromoethane,NADPH:oxygen oxidoreductase (RH-hydroxylating or; -epoxidizing); 1,2-dibromoethane,NADPH:oxygen oxidoreductase (RH-hydroxylating or -epoxidizing); rxn931_p): NADPH + O2 + 1,2-Dibromoethane = H2O + NADP + HBr + 2-Bromoacetaldehyde
- ModelSEED rxn32401 (1,2-Dibromoethane,NADPH:oxygen oxidoreductase (RH-hydroxylating or; -epoxidizing); 1,2-dibromoethane,NADPH:oxygen oxidoreductase (RH-hydroxylating or -epoxidizing); rxn931_v): NADPH + O2 + 1,2-Dibromoethane = H2O + NADP + HBr + 2-Bromoacetaldehyde
- ModelSEED rxn32415 (1,2-Dibromoethane,NADPH:oxygen oxidoreductase (RH-hydroxylating or; -epoxidizing); 1,2-dibromoethane,NADPH:oxygen oxidoreductase (RH-hydroxylating or -epoxidizing); rxn931_m): NADPH + O2 + 1,2-Dibromoethane = H2O + NADP + HBr + 2-Bromoacetaldehyde
- VMH HMR_7099: O2 + Nicotinamide adenine dinucleotide phosphate - reduced + 1,2-Dibromoethane => Water + Nicotinamide adenine dinucleotide phosphate + 2-Bromoacetaldehyde + Hydrobromic Acid
